Organism: Escherichia coli K-12

Components:
rcsB (Transcriptional regulatory protein RcsB, UniProt P0DMC7)
ecpR (HTH-type transcriptional regulator EcpR, UniProt P71301)

Evidence: physical interaction evidence used in manual assertion (ECO:0000353); intact:EBI-25590641
References: PMID 26635367

Complex: matA-rcsB DNA-binding transcription factor complex
Complex Portal accession: CPX-5764
Also called: ecpR-rcsb complex

Transcription factor complex regulated independently of rcsB phosphorylation status. Probable role in regulating cell motility.

Properties: Transcription factor complex regulated independently of rcsB phosphorylation status.

Gene Ontology: transcription factor complex (GO:0005667); regulation of bacterial-type flagellum-dependent cell motility (GO:1902021); regulation of transcription, DNA-templated (GO:0006355); sequence-specific DNA binding (GO:0043565); DNA-binding transcription factor activity (GO:0003700)